# dldh, dihydrolipoamide dehydrogenase (Danio rerio)

Lipid-related gene in the LIPID MAPS Proteome Database (LMP011714). Gene ID 399479. UniProt Q803L1.

Synonyms: wu:fb24b05
Catalytic Activity: Protein N(6)-(dihydrolipoyl)lysine + NAD(+) = protein N(6)-(lipoyl)lysine + NADH.
Cofactor: Note=Binds 1 FAD per subunit. ;
Similarity: Belongs to the class-I pyridine nucleotide-disulfide oxidoreductase family.
GO function: dihydrolipoyl dehydrogenase activity (IEA); flavin adenine dinucleotide binding (IEA)
GO process: cell redox homeostasis (IEA)
Domains: Dihydrolipoamide dehydrogenase; FAD-dependent pyridine nucleotide-disulphide oxidoreductase; FAD/NAD-linked reductase, dimerisation domain; Pyridine nucleotide-disulphide oxidoreductase, FAD/NAD(P)-binding domain; Pyridine nucleotide-disulphide oxidoreductase, NAD-binding domain; Pyridine nucleotide-disulphide oxidoreductase, class I, active site; Pyridine nucleotide-disulphide oxidoreductase, dimerisation domain